Regulon: cytR regulon
Organism: Escherichia coli K-12 MG1655
Source: CoryneRegNet 7
Regulator gene: b3934, CytR

Repressed targets (13):
- nupC (b2393), nucleoside:H(+) symporter NupC: experimental (RegulonDB)
Operon starting at b4381
  - deoD (b4384), purine nucleoside phosphorylase: experimental (RegulonDB)
  - deoA (b4382), thymidine phosphorylase: experimental (RegulonDB)
  - deoB (b4383), phosphopentomutase: experimental (RegulonDB)
  - deoC (b4381), deoxyribose-phosphate aldolase: site GAACCAGATCGCATTACAGTG and CTTGTAAGTAGATTTCCTT and GATGCAAACTTGTAAG, experimental (RegulonDB)
- udp (b3831), uridine phosphorylase: site TTTGCATCACTTTTGGTGG and GGTAAATTTATGCAAC and TATGCAACGCATTTGCGTC, experimental (RegulonDB)
- rpoH (b3461), RNA polymerase sigma factor RpoH: site TTGTGAATAAATTACGCAC and ACAAGTTCAATGCAAG, experimental (RegulonDB)
- ppiA (b3363), peptidyl-prolyl cis-trans isomerase A: site AATGCAATTTAGCAAC and ATTGCAATAAAACATTT, experimental (RegulonDB)
Operon starting at b2961
  - nupG (b2964), nucleoside:H(+) symporter NupG: site TTTCGTTTTGCAAA and ATTGGGAATGTTTGCAAT and TGTTTGCAATTATTTGCCA, experimental (RegulonDB)
- cdd (b2143), cytidine/deoxycytidine deaminase: site CGCGCATTTTTGATGT and GTTTCACGCGTTGCATA, experimental (RegulonDB)
- ycdZ (b1036), inner membrane protein YcdZ: site ACTGCAACGGATAATTTGTTGTTGCATA, experimental (RegulonDB)
- tsx (b0411), nucleoside-specific channel-forming protein Tsx: site ATTGCTCACAAAAATATGTTTCGTTT and GTTCTATCATTTACGTAA and TTACGTAATCGATTGCGTTC, experimental (RegulonDB)
- cytR (b3934), CytR: site TTAGCAGATAGCGCGTGAAAA and GTTACAGAATTTTCATG and CATGAAAAGTGTGATGAATATTG, experimental (RegulonDB)
